Pathway figure: PC biosynthesis in S
Paper: Lipid-Centric Approaches in Combating Infectious Diseases: Antibacterials, Antifungals and Antivirals with Lipid-Associated Mechanisms of Action. Olga S. Ostroumova, et al. Antibiotics (Basel). 2023 Dec;12(12). PMC10741038, F5
Possible Homo sapiens genes, matched automatically to the figure's text: PGP, PSD, PC, PSS, ECT

Caption: The PC biosynthesis in S. cerevisiae. The de novo and Kennedy pathways are represented by the grey and violet lines, respectively. The enzymes of the indicated pathways are highlighted with green and light-green ellipses, respectively. Abbreviations: Pems—phosphatidylethanolamine N-methyltransferase; EK—ethanolamine kinase; CK—choline kinase; ECT—phosphoethanolamine cytidylyltransferase; CCT—phosphocholine cytidylyltransferase; EPT—ethanolaminephosphotransferase; CPT—cholinephosphotransferase; PMME—phosphatidyl-N-monomethylethanolamine; PDME—phosphatidyl-N,N-dimethylethanolamine
